# The Scribble/Dlg/Lgl polarity module
KEGG network element N00340, Homo sapiens
Type: Reference

Definition:
LLGL == SCRIB == DLG1

Steps:
1) LLGL (LLGL1, LLGL2) forms a complex with SCRIB.
2) SCRIB forms a complex with DLG1.

Genes:
LLGL1; LLGL1, scribble cell polarity complex component (GeneID 3996)
LLGL2; LLGL2, scribble cell polarity complex component (GeneID 3993)
SCRIB; scribbled planar cell polarity protein (GeneID 23513)
DLG1; discs large MAGUK scaffold protein 1 (GeneID 1739)

Network maps:
Human papillomavirus (HPV) (nt06166)

Pathways:
Tight junction (hsa04530)

References:
Humbert PO et al. Control of tumourigenesis by the Scribble/Dlg/Lgl polarity module. Oncogene 27:6888-907 (2008) doi:10.1038/onc.2008.341
Ngok SP et al. Establishment of epithelial polarity--GEF who's minding the GAP? J Cell Sci 127:3205-15 (2014) doi:10.1242/jcs.153197
